Automatic matches of the figure's words to Homo sapiens gene names (unchecked): MAPK1, MAP2K2, MAPK3, MAP2K1, BRAF, NRAS

Caption: MAPK pathway and mechanism of vemurafenib. (A) When extracellular growth factor binds to membrane-bound receptor tyrosine kinase, MAPK signaling pathway is activated to promote cell proliferation and survival. (B) V600E kinase is constitutively active, sustaining MAPK signaling and perpetuating cell growth in the absence of growth factor. (C) Vemurafenib inhibits V600E kinase, inducing apoptosis.
Paper: Managing Side Effects of Vemurafenib Therapy for Advanced Melanoma. Brenda Hagen, et al. J Adv Pract Oncol. 2014 Nov-Dec;5(6):400-410. PMC4530112, F1
Pathway figure: MAPK pathway and mechanism of vemurafenib
